# Probable 3-hydroxyisobutyrate dehydrogenase, mitochondrial (At4g20930, UniProt Q9SUC0)

Organism: Arabidopsis thaliana
EC: 1.1.1.31

## Reactions catalysed
(S)-3-Hydroxyisobutyric acid + NAD => Hydrogen Ion + NADH + (S)-Methylmalonic acid semialdehyde